General anesthetics
KEGG drug group DG02027

[Class]
- Neuropsychiatric agent
- DG02030  Anesthetics

[Members]
- Inhalational anaesthetics
- D01772  Ether (JP19/USP)
- DG01994  Halogenated hydrocarbons
- D00542  Halothane (JP19/USP/INN)
- D00543  Enflurane (JP19/USP/INN)
- D00545  Isoflurane (JP19/USP/INN)  <JP/US>
- D00546  Desflurane (JAN/USP/INN)  <JP/US>
- D00547  Sevoflurane (JP19/USAN/INN)  <JP/US>
- D00544  Methoxyflurane (USP/INN)
- D02812  Aliflurane (USAN/INN)
- D04237  Fluroxene (USAN)
- D05208  Norflurane (USAN/INN)
- D05745  Roflurane (USAN/INN)
- D06055  Teflurane (USAN/INN)
- D00102  Nitrous oxide (JP19/USP)  <JP/US>
- D03841  Nitrous oxide and oxygen
- Barbiturate anesthetics
- DG00789  Methohexital
- D04985  Methohexital (USP/INN)
- D00712  Methohexital sodium (USP)  <US>
- D01071  Hexobarbital (JAN/INN)
- DG00790  Thiopental
- C07521  Thiopental
- D00714  Thiopental sodium (JP19/USP/INN)  <JP>
- DG01377  Thiamylal
- D06106  Thiamylal
- D00713  Thiamylal sodium (JP19)  <JP>
- Opioid anesthetics
- DG00791  Fentanyl
- D00320  Fentanyl (JAN/USP/INN)  <JP/US>
- D01399  Fentanyl citrate (JP19/USP)  <JP/US>
- D10811  Fentanyl hydrochloride (JAN)
- DG00792  Alfentanil
- D07122  Alfentanil (INN)
- D00835  Alfentanil hydrochloride (USP)
- DG00793  Sufentanil
- D05938  Sufentanil (USAN/INN)
- D00845  Sufentanil citrate (USP)  <US>
- D02611  Phenoperidine (INN)
- DG00794  Anileridine
- D02941  Anileridine (USP/INN)
- D02942  Anileridine hydrochloride (USP)
- DG00795  Remifentanil
- D08473  Remifentanil (INN)
- D01177  Remifentanil hydrochloride (JAN/USAN)  <JP/US>
- D03852  Droperidol and fentanyl citrate
- Ketamine
- D08098  Ketamine (INN)
- D00711  Ketamine hydrochloride (JP19/USP)  <JP/US>
- D05626  Propanidid (USAN/INN)
- D07282  Alfaxalone (INN)
- D00548  Etomidate (USP/INN)  <US>
- Propofol
- D00549  Propofol (JAN/USP/INN)  <JP/US>
- D04257  Fospropofol disodium (USAN)
- Hydroxybutyric acid
- C00989  4-Hydroxybutanoic acid
- D05866  Sodium oxybate (USAN)  <US>
